Organism: Homo sapiens

Complexes listed under this subunit:
1. 5-HT_byTPH2_and_SLC6A4: SLC6A4, [this subunit] [CellChatDB, CellPhoneDB]
2. [this subunit] x2 [PDB; PDB:9hb8, PDB:9hb7, PDB:7wiy, PDB:7qri, PDB:4v06]

Subunit: TPH2